Pathway: glycerophospholipid metabolism
Organism: Listeria monocytogenes serotype 4b (strain CLIP80459)

Class: Membrane lipid metabolism

Member: Glycerol-3-phosphate dehydrogenase [NAD(P)+], gene gpsA (Lm4b_01953), UniProt C1KWN6, EC 1.1.1.94
  dihydroxyacetone phosphate + NADH + H(+) => sn-glycerol 3-phosphate + NAD(+) [RHEA:11092]
  dihydroxyacetone phosphate + NADPH + H(+) => sn-glycerol 3-phosphate + NADP(+) [RHEA:11096]
  Location: Cytoplasm
  Function: Catalyzes the reduction of the glycolytic intermediate dihydroxyacetone phosphate (DHAP) to sn-glycerol 3-phosphate (G3P), the key precursor for phospholipid synthesis.
  Evidence for the pathway: by sequence model
Member: Heptaprenylglyceryl phosphate synthase, gene pcrB (Lm4b_01774), UniProt C1KW59, EC 2.5.1.n9
  sn-glycerol 1-phosphate + all-trans-heptaprenyl diphosphate = 3-heptaprenyl-sn-glycero-1-phosphate + diphosphate [RHEA:33495]
  Cofactors: Mg(2+)
  Evidence for the pathway: by sequence model
